Pertussis - Homo sapiens (human)
KEGG pathway hsa05133
Organism: Homo sapiens (human) (Eukaryotes > Animals > Mammals > Primates)
Class: Human Diseases > Infectious disease: bacterial

Pertussis, also known as whooping cough, is an acute respiratory infectious disease caused by a bacteria called Bordetella Pertussis. The characteristic symptoms are paroxysmal cough, inspiratory wheezing and post-tussive vomiting. Following the inhalation of respiratory secretions from an infected individual, bacteria enter the upper respiratory tract and adhere to epithelial cells. Several adhesion factors have been implicated: the filamentous hemagglutinin (FHA), fimbriae, and pertactin (Prn). Pertussis toxin (Ptx) and adenylate cyclase toxin (ACT) have been identified so far as major protein toxins of B. pertussis. PTX is a hexameric AB5-type exotoxin. Catalytic A subunit catalyzes the ADP-ribosylation of the Gi subunits of the heterotrimeric G protein, then inhibits multiple downstream pathways. ACT is able to penetrate the cytoplasmic membrane of host cells and becomes activated through the cleavage and the binding of calmodulin (CaM). Activated ACT converts ATP to cyclic AMP and subverts cellular signaling pathways.

Interactions and regulation:
- Key: -> activation, -| inhibition, => induced expression, =| repressed expression, --- binding, -+- dissociation, ..> indirect effect, -/- lost interaction, ... state change.
- ATP is linked to RHOA (relation type not given)
- RHOA -> CFL1/CFL2 (indirect effect)
- Potassium cation is linked to the complex of CASP1 + NLRP3 + PYCARD (relation type not given)
- the complex of CASP1 + NLRP3 + PYCARD -> IL1B
- 3',5'-Cyclic AMP is linked to MAPK14 group (MAPK14, MAPK11, MAPK13, MAPK12) and MAPK1/MAPK3 (relation type not given)
- MAPK14 group -> FOS/JUN (phosphorylation)
- MAPK1/MAPK3 -> FOS/JUN (phosphorylation)
- SERPING1 -| the complex of C1R + C1S + C1QA/C1QB/C1QC
- the complex of C1R + C1S + C1QA/C1QB/C1QC -> the complex of C4A/C4B + C2
- the complex of C4A/C4B + C2 -> C3; C5 (indirect effect)
- C4BPA/C4BPB -| C4A/C4B
- IRF1 => IL12A/IL12B
- IRF8 => IL12A/IL12B
- TLR4 -> the complex of MYD88 + TIRAP; TICAM2
- TLR4 -> MAPK1/MAPK3; GNAI1/GNAI2/GNAI3 (phosphorylation, indirect effect)
- TICAM2 -> TICAM1
- TICAM1 -> IRF3 (indirect effect)
- GNAI1/GNAI2/GNAI3 -> MAPK14 group; MAPK8/MAPK9/MAPK10; MAPK1/MAPK3 (phosphorylation, indirect effect)
- MAPK8/MAPK9/MAPK10 -> FOS/JUN (phosphorylation)
- MYD88 -> the complex of IRAK1 + IRAK4
- the complex of IRAK1 + IRAK4 -> TRAF6
- TRAF6 -> MAPK14 group; MAPK8/MAPK9/MAPK10 (phosphorylation, indirect effect)
- TRAF6 -> NFKB1/RELA (indirect effect)
- NOD1 -> IL1A/IL1B (indirect effect)
- IL1A/IL1B -> NOS2 (indirect effect)

Genes:
- C4B_2 (100293534): complement component 4B (Chido/Rodgers blood group), copy 2 [K03989]
- NOD1 (10392): nucleotide binding oligomerization domain containing 1 [K08727]
- CFL1 (1072): cofilin 1 [K05765]
- CFL2 (1073): cofilin 2 [K05765]
- C4A_2 (110384692): 6p21.33 complement C4A (Rodgers blood group)-like [K03989]
- NLRP3 (114548): NLR family pyrin domain containing 3 [K12800]
- TIRAP (114609): TIR domain containing adaptor protein [K05403]
- MAPK14 (1432): mitogen-activated protein kinase 14 [K04441; EC 2.7.11.24]
- TICAM1 (148022): TIR domain containing adaptor molecule 1 [K05842]
- CALML6 (163688): calmodulin like 6 [K02183]
- FOS (2353): Fos proto-oncogene, AP-1 transcription factor subunit [K04379]
- LY96 (23643): lymphocyte antigen 96 [K05400]
- GNAI1 (2770): G protein subunit alpha i1 [K04630]
- GNAI2 (2771): G protein subunit alpha i2 [K04630]
- GNAI3 (2773): G protein subunit alpha i3 [K04630]
- PYCARD (29108): PYD and CARD domain containing [K12799]
- IRF8 (3394): interferon regulatory factor 8 [K10155]
- TICAM2 (353376): TIR domain containing adaptor molecule 2 [K05409]
- IL1A (3552): interleukin 1 alpha [K04383]
- IL1B (3553): interleukin 1 beta [K04519]
- IL6 (3569): interleukin 6 [K05405]
- CXCL8 (3576): C-X-C motif chemokine ligand 8 [K10030]
- IL10 (3586): interleukin 10 [K05443]
- IL12A (3592): interleukin 12A [K05406]
- IL12B (3593): interleukin 12B [K05425]
- IRAK1 (3654): interleukin 1 receptor associated kinase 1 [K04730; EC 2.7.11.1]
- IRF1 (3659): interferon regulatory factor 1 [K09444]
- IRF3 (3661): interferon regulatory factor 3 [K05411]
- ITGA5 (3678): integrin subunit alpha 5 [K06484]
- ITGAM (3684): integrin subunit alpha M [K06461]
- ITGB1 (3688): integrin subunit beta 1 [K05719]
- ITGB2 (3689): integrin subunit beta 2 [K06464]
- JUN (3725): Jun proto-oncogene, AP-1 transcription factor subunit [K04448]
- RHOA (387): ras homolog family member A [K04513]
- MYD88 (4615): MYD88 innate immune signal transduction adaptor [K04729]
- NFKB1 (4790): nuclear factor kappa B subunit 1 [K02580]
- NOS2 (4843): nitric oxide synthase 2 [K13241; EC 1.14.13.39]
- IRAK4 (51135): interleukin 1 receptor associated kinase 4 [K04733; EC 2.7.11.1]
- IL23A (51561): interleukin 23 subunit alpha [K05426]
- CALML5 (51806): calmodulin like 5 [K02183]
- MAPK1 (5594): mitogen-activated protein kinase 1 [K04371; EC 2.7.11.24]
- MAPK3 (5595): mitogen-activated protein kinase 3 [K04371; EC 2.7.11.24]
- MAPK8 (5599): mitogen-activated protein kinase 8 [K04440; EC 2.7.11.24]
- MAPK11 (5600): mitogen-activated protein kinase 11 [K04441; EC 2.7.11.24]
- MAPK9 (5601): mitogen-activated protein kinase 9 [K04440; EC 2.7.11.24]
- MAPK10 (5602): mitogen-activated protein kinase 10 [K04440; EC 2.7.11.24]
- MAPK13 (5603): mitogen-activated protein kinase 13 [K04441; EC 2.7.11.24]
- RELA (5970): RELA proto-oncogene, NF-kB subunit [K04735]
- MAPK12 (6300): mitogen-activated protein kinase 12 [K04441; EC 2.7.11.24]
- CXCL6 (6372): C-X-C motif chemokine ligand 6 [K05506]
- CXCL5 (6374): C-X-C motif chemokine ligand 5 [K05506]
- SFTPA1 (653509): surfactant protein A1 [K10067]
- TLR4 (7099): toll like receptor 4 [K10160]
- SERPING1 (710): serpin family G member 1 [K04001]
- C1QA (712): complement C1q A chain [K03986]
- TNF (7124): tumor necrosis factor [K03156]
- C1QB (713): complement C1q B chain [K03987]
- C1QC (714): complement C1q C chain [K03988]
- C1R (715): complement C1r [K01330; EC 3.4.21.41]
- C1S (716): complement C1s [K01331; EC 3.4.21.42]
- C2 (717): complement C2 [K01332; EC 3.4.21.43]
- C3 (718): complement C3 [K03990]
- TRAF6 (7189): TNF receptor associated factor 6 [K03175; EC 2.3.2.27]
- C4A (720): complement C4A (Chido/Rodgers blood group) [K03989]
- C4B (721): complement C4B (Chido/Rodgers blood group) [K03989]
- C4BPA (722): complement component 4 binding protein alpha [K04002]
- C4BPB (725): complement component 4 binding protein beta [K04003]
- C5 (727): complement C5 [K03994]
- SFTPA2 (729238): surfactant protein A2 [K10067]
- CALM1 (801): calmodulin 1 [K02183]
- CALM2 (805): calmodulin 2 [K02183]
- CALM3 (808): calmodulin 3 [K02183]
- CALML3 (810): calmodulin like 3 [K02183]
- CASP1 (834): caspase 1 [K01370; EC 3.4.22.36]
- CASP3 (836): caspase 3 [K02187; EC 3.4.22.56]
- CASP7 (840): caspase 7 [K04397; EC 3.4.22.60]
- CALML4 (91860): calmodulin like 4 [K02183]
- CD14 (929): CD14 molecule [K04391]

Compounds on the reference map, across all species:
ATP; Calcium cation; Potassium cation; Nicotinate; Lipopolysaccharide; Heparin; 3',5'-Cyclic AMP; Glycolipid; Magnesium sulfate; Lipooligosaccharide

Diseases:
- Pertussis; Whooping cough (H00319)

Related pathways:
- MAPK signaling pathway; Apoptosis; Complement and coagulation cascades; Toll-like receptor signaling pathway

References:
- de Gouw D et al. Pertussis: a matter of immune modulation. FEMS Microbiol Rev 35:441-74 (2011) doi:10.1111/j.1574-6976.2010.00257.x
- Carbonetti NH. Pertussis toxin and adenylate cyclase toxin: key virulence factors of Bordetella pertussis and cell biology tools. Future Microbiol 5:455-69 (2010) doi:10.2217/fmb.09.133
- van den Berg BM et al. Activation of complement receptor 3 on human monocytes by cross-linking of very-late antigen-5 is mediated via protein tyrosine kinases. Immunology 98:197-202 (1999) doi:10.1046/j.1365-2567.1999.00871.x
- Mazar J and Cotter PA. Topology and maturation of filamentous haemagglutinin suggest a new model for two-partner secretion. Mol Microbiol 62:641-54 (2006) doi:10.1111/j.1365-2958.2006.05392.x
- Hewlett EL et al. Macrophage cytotoxicity produced by adenylate cyclase toxin from Bordetella pertussis: more than just making cyclic AMP! Mol Microbiol 59:447-59 (2006) doi:10.1111/j.1365-2958.2005.04958.x
- Dunne A et al. Inflammasome activation by adenylate cyclase toxin directs Th17 responses and protection against Bordetella pertussis. J Immunol 185:1711-9 (2010) doi:10.4049/jimmunol.1000105
- Hickey FB et al. Adenylate cycalse toxin of Bordetella pertussis inhibits TLR-induced IRF-1 and IRF-8 activation and IL-12 production and enhances IL-10 through MAPK activation in dendritic cells. J Leukoc Biol 84:234-43 (2008) doi:10.1189/jlb.0208113
- Spensieri F et al. Bordetella pertussis inhibition of interleukin-12 (IL-12) p70 in human monocyte-derived dendritic cells blocks IL-12 p35 through adenylate cyclase toxin-dependent cyclic AMP induction. Infect Immun 74:2831-8 (2006) doi:10.1128/IAI.74.5.2831-2838.2006
- Fiser R et al. Third activity of Bordetella adenylate cyclase (AC) toxin-hemolysin. Membrane translocation of AC domain polypeptide promotes calcium influx into CD11b+ monocytes independently of the catalytic and hemolytic activities. J Biol Chem 282:2808-20 (2007) doi:10.1074/jbc.M609979200
- Wang ZY et al. Induction of dendritic cell maturation by pertussis toxin and its B subunit differentially initiate Toll-like receptor 4-dependent signal transduction pathways. Exp Hematol 34:1115-24 (2006) doi:10.1016/j.exphem.2006.04.025
- Fan H et al. Toll-like receptor 4 coupled GI protein signaling pathways regulate extracellular signal-regulated kinase phosphorylation and AP-1 activation independent of NFkappaB activation. Shock 22:57-62 (2004) doi:10.1097/01.shk.0000129759.58490.d6
- Lee MS and Kim YJ. Signaling pathways downstream of pattern-recognition receptors and their cross talk. Annu Rev Biochem 76:447-80 (2007) doi:10.1146/annurev.biochem.76.060605.122847
- Kawai T and Akira S. The role of pattern-recognition receptors in innate immunity: update on Toll-like receptors. Nat Immunol 11:373-84 (2010) doi:10.1038/ni.1863
- Ferlito M et al. Implication of Galpha i proteins and Src tyrosine kinases in endotoxin-induced signal transduction events and mediator production. J Endotoxin Res 8:427-35 (2002)
- Han HJ et al. Differential expression of type III effector BteA protein due to IS481 insertion in Bordetella pertussis. PLoS One 6:e17797 (2011) doi:10.1371/journal.pone.0017797
- Beier D and Gross R. Regulation of bacterial virulence by two-component systems. Curr Opin Microbiol 9:143-52 (2006) doi:10.1016/j.mib.2006.01.005
- Cotter PA and Jones AM. Phosphorelay control of virulence gene expression in Bordetella. Trends Microbiol 11:367-73 (2003) doi:10.1016/S0966-842X(03)00156-2
